# ynjF

Organism: Escherichia coli K-12 MG1655
Source: RegulonDB 14.5
Location: 1840783-1841403, reverse strand
Promoter sequences: the transcription start is the capital letter

Genes in order:
1. ynjF (b1758): CDP-alcohol phosphatidyltransferase domain-containing protein YnjF

Transcription units:
- ynjF, from promoter ynjFp, start -29 from ynjF, sequence cataaattacacacgggcagataagcgaaaaatgccataatatccgcactgttgctcaatCagaaaggctttatatttaag. Weak evidence.
